Organism: Sulfurimonas denitrificans (strain ATCC 33889 / DSM 1251) (Thiomicrospira denitrificans (strain ATCC 33889 / DSM 1251))

Sub-pathway: L-leucine from 3-methyl-2-oxobutanoate
Step 2 of 4: 3-isopropylmalate dehydratase large subunit, gene leuC (Suden_2017), UniProt Q30NZ0, EC 4.2.1.33
  (2R,3S)-3-isopropylmalate = (2S)-2-isopropylmalate [RHEA:32287]
  Cofactors: [4Fe-4S] cluster
  Evidence for the pathway: by sequence model
Step 2 of 4: 3-isopropylmalate dehydratase small subunit, gene leuD (Suden_1102), UniProt Q30RK1, EC 4.2.1.33
  (2R,3S)-3-isopropylmalate = (2S)-2-isopropylmalate [RHEA:32287]
  Function: Catalyzes the isomerization between 2-isopropylmalate and 3-isopropylmalate, via the formation of 2-isopropylmaleate.
  Evidence for the pathway: by sequence model
Step 3 of 4: 3-isopropylmalate dehydrogenase, gene leuB (Suden_1101), UniProt Q30RK2, EC 1.1.1.85
  (2R,3S)-3-isopropylmalate + NAD(+) = 4-methyl-2-oxopentanoate + CO2 + NADH [RHEA:32271]
  Cofactors: Mg(2+), Mn(2+)
  Location: Cytoplasm
  Evidence for the pathway: by sequence model

Pathway: L-leucine biosynthesis (amino-acid biosynthesis) in Sulfurimonas denitrificans (strain ATCC 33889 / DSM 1251) (Thiomicrospira denitrificans (strain ATCC 33889 / DSM 1251)).
